A pathway in Homo sapiens.

Interactions:
- KE239: Activation, Pregnane-X receptor, NR1I2 -- [Pregnane X receptor pathway]
- KE239: Activation, Pregnane-X receptor, NR1I2 leads to KE54: Up Regulation, CD36
- KE54: Up Regulation, CD36 leads to KE115: Increase, Fatty acid influx
- KE115: Increase, Fatty acid influx -- [Fatty acid transporters]
- KE115: Increase, Fatty acid influx leads to KE291: Accumulation, Triglyceride
- KE291: Accumulation, Triglyceride -- [Triacylglyceride synthesis]
- KE291: Accumulation, Triglyceride -- [Fatty acid and lipoprotein transport in hepatocytes]
- KE291: Accumulation, Triglyceride leads to KE459: Increase, Liver steatosis
- KE459: Increase, Liver steatosis -- [Fatty acid beta-oxidation]
- KE459: Increase, Liver steatosis -- [Lipid metabolism pathway]
- KE459: Increase, Liver steatosis -- [Fatty acid transporters]
- KE459: Increase, Liver steatosis -- [Fatty acid and lipoprotein transport in hepatocytes]

Pathway name: Pregnane x receptor (PXR) activation leads to liver steatosis
Organism: Homo sapiens. WikiPathways WP5752.
Classified as: liver disease pathway; hepatocyte

Molecular Adverse Outcome Pathway for AOP 517, "Pregnane X Receptor (PXR) activation leads to liver steatosis". Key Event nodes and the relationships between them are from AOP-Wiki RDF 97191db (2026-08-01); the green pathway nodes are the molecular pathways mapped to each Key Event and approved in the molAOP Builder (snapshot 2026-08-13).

Linked pathways: Fatty acid and lipoprotein transport in hepatocytes; Triacylglyceride synthesis; Pregnane X receptor pathway; Fatty acid transporters; Fatty acid beta-oxidation; Lipid metabolism pathway
Notes on components:
- [Fatty acid and lipoprotein transport in hepatocytes]: molAOP Builder mapping: medium confidence, causative connection; assessment relationship=causative, basis=likely, specificity=includes, coverage=keysteps; approved 2026-07-29T16:50:50.246329
- [Triacylglyceride synthesis]: molAOP Builder mapping: high confidence, causative connection; assessment relationship=causative, basis=known, specificity=specific, coverage=keysteps; approved 2026-07-29T16:51:24.931348
- [Pregnane X receptor pathway]: molAOP Builder mapping: high confidence, causative connection; assessment relationship=causative, basis=known, specificity=specific, coverage=keysteps; approved 2026-08-11T12:44:35.715675
- [Fatty acid transporters]: molAOP Builder mapping: medium confidence, undefined connection; assessment relationship=None, basis=None, specificity=None, coverage=None; approved 2026-04-12T16:58:33.573911
- [Fatty acid and lipoprotein transport in hepatocytes]: molAOP Builder mapping: high confidence, causative connection; assessment relationship=causative, basis=likely, specificity=includes, coverage=keysteps; approved 2026-07-29T16:51:24.931274
- [Fatty acid beta-oxidation]: molAOP Builder mapping: medium confidence, undefined connection; assessment relationship=None, basis=None, specificity=None, coverage=None; approved 2026-04-12T16:58:52.473186
- [Fatty acid transporters]: molAOP Builder mapping: high confidence, undefined connection; assessment relationship=None, basis=None, specificity=None, coverage=None; approved 2026-05-10T11:13:43.598526
- [Lipid metabolism pathway]: molAOP Builder mapping: high confidence, other connection; assessment relationship=None, basis=None, specificity=None, coverage=None; approved 2026-04-12T16:58:26.778742
References:
- Martens M et al. (2022) Providing Adverse Outcome Pathways from the AOP-Wiki in a Semantic Web Format to Increase Usability and Accessibility of the Content Appl In Vitro Toxicol. PMID 35388368
- Martens M et al. (2018) Introducing WikiPathways as a Data-Source to Support Adverse Outcome Pathways for Regulatory Risk Assessment of Chemicals and Nanomaterials Front Genet. PMID 30622555